Complex: Cytochrome c oxidase, mitochondrial
Species: Bos taurus
Database: CORUM
Description: Cytochrome oxidase (COX) is the fourth complex ofthe mitochondrial respiratory chain. It transfers electrons fromferrocytochrome c to molecular oxygen.
Synonyms: Cytochrome c oxidase (EC 1.9.3.1), mitochondrial; Complex IV; COX
Purification: confirmational text mining
Reference: PMID 11943460

Subunits (13):
- COX2 (cytochrome c oxidase subunit II): Cytochrome c oxidase subunit 2
- COX4I1 (cytochrome c oxidase subunit 4I1): Cytochrome c oxidase subunit 4 isoform 1, mitochondrial
- COX5A (cytochrome c oxidase subunit 5A): Cytochrome c oxidase subunit 5A, mitochondrial
- COX5B (cytochrome c oxidase subunit 5B): Cytochrome c oxidase subunit 5B, mitochondrial
- COX6A2 (cytochrome c oxidase subunit 6A2): Cytochrome c oxidase subunit 6A2, mitochondrial
- COX6B1 (cytochrome c oxidase subunit 6B1): Cytochrome c oxidase subunit 6B1
- COX6C (cytochrome c oxidase subunit 6C): Cytochrome c oxidase subunit 6C
- COX7A1 (cytochrome c oxidase subunit 7A1): Cytochrome c oxidase subunit 7A1, mitochondrial
- COX7B (cytochrome c oxidase subunit 7B): Cytochrome c oxidase subunit 7B, mitochondrial
- COX7C (cytochrome c oxidase subunit 7C): Cytochrome c oxidase subunit 7C, mitochondrial
- COX8B (cytochrome c oxidase subunit 8B): Cytochrome c oxidase subunit 8B, mitochondrial
- MT-CO1: Cytochrome c oxidase subunit 1
- MT-CO3: Cytochrome c oxidase subunit 3
